Transport of the SLBP Dependant Mature mRNA
Signed pathway graph from Reactome. Organism: Homo sapiens.

- Mature Intronless transcript derived Histone mRNA:SLBP:CBP80:CBP20 activates or gives rise to (+) Mature intronless transcript derived Histone mRNA:SLBP:TAP:Aly/Ref complex; NCBP1; NCBP2
- Nuclear Pore Complex (NPC) activates or gives rise to (+) NCBP2; Mature intronless transcript derived Histone mRNA:SLBP:TAP:Aly/Ref complex
- NXF1 is released or formed from EIF4E, Mature intronless transcript derived Histone mRNA:SLBP:TAP:Aly/Ref complex
- NXF1 activates or gives rise to (+) Mature intronless transcript derived Histone mRNA:SLBP:TAP:Aly/Ref complex; NCBP1; NCBP2
- Mature intronless transcript derived Histone mRNA:SLBP:eIF4E Complex is a complex of Nuclear Pore Complex (NPC), EIF4E, Mature intronless transcript derived Histone mRNA:SLBP:TAP:Aly/Ref complex
- THOC4 is released or formed from EIF4E, Mature intronless transcript derived Histone mRNA:SLBP:TAP:Aly/Ref complex
- THOC4 activates or gives rise to (+) Mature intronless transcript derived Histone mRNA:SLBP:TAP:Aly/Ref complex; NCBP1; NCBP2

Genes (6): ALYREF, EIF4E, NCBP1, NCBP2, NXF1, SLBP